EC 2.1.1.287: 25S rRNA (adenine645-N1)-methyltransferase (BRENDA)
Reaction: S-adenosyl-L-methionine + adenine645 in 25S rRNA = S-adenosyl-L-homocysteine + N1-methyladenine645 in 25S rRNA
Class: Transferases > Transferring one-carbon groups > Methyltransferases
Synonyms: 25S rRNA m1A645 methyltransferase, Rrp8

Protein:
- Candida albicans, Candida albicans CBS 356, Candida albicans RM1000 [Sharma 2018]
- RRP8 (P38961); Saccharomyces cerevisiae, Saccharomyces cerevisiae ATCC 204508 [Peifer 2013, Sharma 2018]
- rrp8 (Q10257); Schizosaccharomyces pombe, Schizosaccharomyces pombe 972, Schizosaccharomyces pombe ATCC 24843 [Sharma 2018]

Natural substrates and products:
- 25S/28S rRNA of Candida albicans contains a single m1A methylation in the helix 25.1; Candida albicans, Candida albicans CBS 356, Candida albicans RM1000 [Sharma 2018]
- 25S/28S rRNA of Schizosaccharomyces pombe contains a single m1A methylation in the helix 25.1; Schizosaccharomyces pombe, Schizosaccharomyces pombe ATCC 24843, Schizosaccharomyces pombe 972 [Sharma 2018]
- S-adenosyl-L-methionine + adenine643 in 25S rRNA -> S-adenosyl-L-homocysteine + N1-methyladenine643 in 25S rRNA; Candida albicans, Candida albicans CBS 356, Candida albicans RM1000 [Sharma 2018]
- S-adenosyl-L-methionine + adenine645 in 25S rRNA -> S-adenosyl-L-homocysteine + N1-methyladenine645 in 25S rRNA; Saccharomyces cerevisiae, Saccharomyces cerevisiae ATCC 204508 [Sharma 2018]
- S-adenosyl-L-methionine + adenine645 in 25S rRNA -> S-adenosyl-L-homocysteine + N1-methyladenine645 in 25S rRNA (the enzyme is important for ribosome biogenesis); Saccharomyces cerevisiae [Peifer 2013]
- S-adenosyl-L-methionine + adenine670 in 25S rRNA -> S-adenosyl-L-homocysteine + N1-methyladenine670 in 25S rRNA; Schizosaccharomyces pombe, Schizosaccharomyces pombe ATCC 24843, Schizosaccharomyces pombe 972 [Sharma 2018]

Substrates and products:
- S-adenosyl-L-methionine + adenine645 in 25S rRNA -> S-adenosyl-L-homocysteine + N1-methyladenine645 in 25S rRNA; Saccharomyces cerevisiae [Peifer 2013]

Cofactors:
- S-adenosyl-L-methionine; Candida albicans, Saccharomyces cerevisiae, Schizosaccharomyces pombe [Sharma 2018]

Function:
- evolution (the N1-methyladenosine in helix 25.1 of 25/28S rRNA seems to be highly conserved); Candida albicans, Saccharomyces cerevisiae, Schizosaccharomyces pombe [Sharma 2018]
- malfunction (Loss of m1A645 in yeast alters the rRNA topology by affecting eL32 interaction with 25S rRNA. Methylation of the N1 atom of adenosine leads to a net positive charge on the base and is expected to disrupt the canonical Watson-Crick base pairing. The loss of m1A645 leads to structural changes in and around the helix 25.1 region of the 25S rRNA and causes formation of stalled preinitiation complex called halfmers. Loss of m1A645 does not influence the conformation of helix 7 and 60S synthesis. But 60S lacking m1A645 are less competent to bind to 40S subunits and therefore cause the formation of halfmers in the absence of m1A645. Loss of m1A645 in yeast alters the rRNA topology by affecting eL32 interaction with 25S rRNA. Loss of Rrp8 leads to an accumulation of the aberrant 21S pre-rRNA due to defects in A2 cleavage and to cold sensitivity for growth. Both of these phenotypes are fully complemented by Candida albicans CaRRP8, whereas the expression of Schizosaccharomyces pombe SpRRP8 cannot restore 21S accumulation defects and cold sensitivity. The human nucleomethylin (NML or RRP8) fails to complement the pre-rRNA processing phenotype and the growth cold sensitivity of DELTArrp8); Saccharomyces cerevisiae [Sharma 2018]
- physiological function (the enzyme CaRRP8 from Candida albicans can fully complement the Saccharomyces cerevisiae rrp8 deficient mutant phenotype, i.e. accumulation of the aberrant 21S pre-rRNA due to defects in A2 cleavage and to cold sensitivity for growth); Candida albicans [Sharma 2018]
- physiological function (the enzyme is important for ribosome biogenesis); Saccharomyces cerevisiae [Peifer 2013]
- physiological function (the expression of Schizosaccharomyces pombe SpRRP8 cannot restore 21S accumulation defects and cold sensitivity in of Saccharomyces cerevisiae DELTArrp8 mutant strain); Schizosaccharomyces pombe [Sharma 2018]

Localisation:
- nucleus; Candida albicans, Saccharomyces cerevisiae [Sharma 2018]

Variants:
- G290R (rrp8G209R loss of methylation mutant, catalytically dead mutant, the loss of m1A645 leads to structural changes in and around the helix 25.1 region of the 25S rRNA, phenotypes, detailed overview); Saccharomyces cerevisiae [Sharma 2018]

Cloning:
- expression in Escherichia coli; Saccharomyces cerevisiae [Peifer 2013]
- gene rrp8, sequence comparisons and phylogenetic analysis, quantitative enzyme expression analysis; Saccharomyces cerevisiae [Sharma 2018]
- gene rrp8, sequence comparisons and phylogenetic analysis, quantitative enzyme expression analysis, recombinant expression in and complementation of Saccharomyces cereviaie Rrp8 deficient mutant strain; Candida albicans [Sharma 2018]
- gene rrp8, sequence comparisons and phylogenetic analysis, quantitative enzyme expression analysis, recombinant expression in Saccharomyces cereviaie Rrp8 deficient mutant strain without complementation by the Schizosaccharomyces pombe Rrp8 enzyme; Schizosaccharomyces pombe [Sharma 2018]

Names used:
- 25S rRNA m1A645 methyltransferase; Saccharomyces cerevisiae [Peifer 2013]
- 5S rRNA (adenine(645)-N(1))-methyltransferase (UniProt); Saccharomyces cerevisiae [Sharma 2018]
- CaRRP8; Candida albicans [Sharma 2018]
- ribosomal RNA-processing protein 8 (UniProt); Candida albicans, Saccharomyces cerevisiae, Schizosaccharomyces pombe [Sharma 2018]
- Rrp8; Saccharomyces cerevisiae, Candida albicans, Schizosaccharomyces pombe [Peifer 2013, Sharma 2018]

References:
[Peifer 2013] Peifer, C.; Sharma, S.; Watzinger, P.; Lamberth, S.; Kotter, P.; Entian, K.D. Yeast Rrp8p, a novel methyltransferase responsible for m1A 645 base modification of 25S rRNA (2013), Nucleic Acids Res., 41, 1151-1163.
[Sharma 2018] Sharma, S.; Hartmann, J.; Watzinger, P.; Klepper, A.; Peifer, C.; Koetter, P.; Lafontaine, D.; Entian, K. A single N1-methyladenosine on the large ribosomal subunit rRNA impacts locally its structure and the translation of key metabolic enzymes (2018), Sci. Rep., 8, 11904 .